UTP25: pathway-derived functional interactions
Reactome functional interaction network. Organism: Homo sapiens.

- UTP25 is acted on by [activation, catalysis] EXOSC10, EXOSC5, MTREX, XRN2.
- UTP25 is acted on by [activation, same complex, shared input] FCF1, HEATR1, NOL11, NOL6, RPS14, RPS2, RPS6, RPS7, RPS9, RRP36, RRP7A, UTP15, UTP18, UTP4, WDR43, WDR75.
- UTP25 is acted on by [activation] BOP1, FTSJ3, NCL, NIP7, NOL12, RBM28, RPS11, RPS13, RPS15A, RPS16, RPS23, RPS24, RPS27, RPS27L, RPS28, RPS3A, RPS5, RPS8, RRP1.
- UTP25 is acted on by [catalysis] C1D, EXOSC1, EXOSC2, EXOSC3, EXOSC4, EXOSC6, EXOSC7, EXOSC8, EXOSC9, MPHOSPH6.
- UTP25 is functionally linked, without direction, to [same complex] BMS1, DCAF13, DDX47, DDX49, DDX52, DHX37, EMG1, FBL, IMP3, IMP4, KRR1, MPHOSPH10, NOC4L, NOP14, NOP56, NOP58, PDCD11, PWP2, RCL1, RRP9, SNU13, TBL3, UTP11, UTP14A, UTP20, UTP3, UTP6, WDR3, WDR36, WDR46.